Drug: Albutrepenonacog alfa (INN)
KEGG drug D10770
Also called: Albutrepenonacog alfa (genetical recombination) (JAN); Idelvion (TN)

Properties
* Type: Peptide
* Sequence: YNSGKLEEFV QGNLERECME EKCSFEEARE VFENTERTTE FWKQYVDGDQ CESNPCLNGG SCKDDINSYE CWCPFGFEGK NCELDVTCNI KNGRCEQFCK NSADNKVVCS CTEGYRLAEN QKSCEPAVPF PCGRVSVSQT SKLTRAETVF PDVDYVNSTE AETILDNITQ STQSFNDFTR VVGGEDAKPG QFPWQVVLNG KVDAFCGGSI VNEKWIVTAA HCVETGVKIT VVAGEHNIEE TEHTEQKRNV IRIIPHHNYN AAINKYNHDI ALLELDEPLV LNSYVTPICI ADKEYTNIFL KFGSGYVSGW GRVFHKGRSA LVLQYLRVPL VDRATCLRST KFTIYNNMFC AGFHEGGRDS CQGDSGGPHV TEVEGTSFLT GIISWGEECA MKGKYGIYTK VSRYVNWIKE KTKLTPVSQT SKLTRAETVF PDVDAHKSEV AHRFKDLGEE NFKALVLIAF AQYLQQCPFE DHVKLVNEVT EFAKTCVADE SAENCDKSLH TLFGDKLCTV ATLRETYGEM ADCCAKQEPE RNECFLQHKD DNPNLPRLVR PEVDVMCTAF HDNEETFLKK YLYEIARRHP YFYAPELLFF AKRYKAAFTE CCQAADKAAC LLPKLDELRD EGKASSAKQR LKCASLQKFG ERAFKAWAVA RLSQRFPKAE FAEVSKLVTD LTKVHTECCH GDLLECADDR ADLAKYICEN QDSISSKLKE CCEKPLLEKS HCIAEVENDE MPADLPSLAA DFVESKDVCK NYAEAKDVFL GMFLYEYARR HPDYSVVLLL RLAKTYETTL EKCCAAADPH ECYAKVFDEF KPLVEEPQNL IKQNCELFEQ LGEYKFQNAL LVRYTKKVPQ VSTPTLVEVS RNLGKVGSKC CKHPEAKRMP CAEDYLSVVL NQLCVLHEKT PVSDRVTKCC TESLVNRRPC FSALEVDETY VPKEFNAETF TFHADICTLS EKERQIKKQT ALVELVKHKP KATKEQLKAV MDDFAAFVEK CCKADDKETC FAEEGKKLVA ASQAALGL (Disulfide bridge: 18-23, 51-62, 56-71, 73-82, 88-99, 95-109, 111-124, 132-289, 206-222, 336-350, 361-389, 486-495, 508-524, 523-534, 557-602, 601-610, 633-679, 698-712, 711-722, 749-794, 793-802, 825-871, 870-881, 894-910, 909-920, 947-992, 991-1000)

Efficacy
* Bleeding suppressant, Replenisher (coagulation factor)

Targets
* F9* [HSA_VAR:2158v1]

Pathways of the targets
* Complement and coagulation cascades (hsa04610)

Networks
* Coagulation cascade (nt06514)

Class
* Blood modifier agent
* DG02016  Hemostatics
* DG02014  Blood coagulation accelerant
* DG02013  Blood coagulation factor

Classification
* Anatomical Therapeutic Chemical (ATC) classification > B BLOOD AND BLOOD FORMING ORGANS > B02 ANTIHEMORRHAGICS > B02B VITAMIN K AND OTHER HEMOSTATICS > B02BD Blood coagulation factors > B02BD04 Coagulation factor IX
* Therapeutic category of drugs in Japan > 6  Agents against pathologic organisms and parasites > 63  Biological preparations > 634  Human blood preparations > 6349  Others
* Drug groups > Blood modifier agent > DG02016  Hemostatics > DG02014  Blood coagulation accelerant > DG02013  Blood coagulation factor > DG00171  Blood coagulation factor IX
* Target-based classification of drugs > Peptidases and inhibitors > Serine peptidases > Chymotrypsin family > F9* [HSA_VAR:2158v1]
* New drug approvals in Europe [br08329.html] > European public assessment reports (EPAR) authorised medicine
* New drug approvals in Japan [br08318.html] > Drugs with new active ingredients

Comment
* Therapeutic category: 6349
* ATC code: B02BD04
* Chemical structure group: DG00171
* Product (DG00171): D08797<JP/US> D08794<JP> D05201<JP> D10757<JP> D10770<JP>

Cross-references
* CAS: 1357448-54-4
* PubChem: 310920488
